Organism: Salmonella paratyphi B (strain ATCC BAA-1250 / SPB7)

Sub-pathway: sn-glycerol 3-phosphate from glycerol
Step 1 of 1: Glycerol kinase, gene glpK (SPAB_05061), UniProt A9MZH4, EC 2.7.1.30
  glycerol + ATP = sn-glycerol 3-phosphate + ADP + H(+) [RHEA:21644]
  Regulation: Activity of this regulatory enzyme is affected by several metabolites. Allosterically and non-competitively inhibited by fructose 1,6-bisphosphate (FBP) and unphosphorylated phosphocarrier protein EIIA-Glc (III-Glc), an integral component of the bacterial phosphotransferase (PTS) system.
  Function: Key enzyme in the regulation of glycerol uptake and metabolism. Catalyzes the phosphorylation of glycerol to yield sn-glycerol 3-phosphate.
  Evidence for the pathway: by sequence model

Sub-pathway: glycerone phosphate from sn-glycerol 3-phosphate (anaerobic route)
Step 1 of 1: Anaerobic glycerol-3-phosphate dehydrogenase subunit B, gene glpB (SPAB_00699), UniProt A9N5C9, EC 1.1.5.3
  a quinone + sn-glycerol 3-phosphate = dihydroxyacetone phosphate + a quinol [RHEA:18977]
  Cofactors: FMN
  Evidence for the pathway: by sequence model

Pathway: glycerol degradation via glycerol kinase pathway (polyol metabolism) in Salmonella paratyphi B (strain ATCC BAA-1250 / SPB7).
